IL-1R1/MyD88 signaling and the inflammasome are essential in pulmonary inflammation and fibrosis in mice
IL-1R1/MyD88 signaling and the inflammasome are essential in pulmonary inflammation and fibrosis in mice. Pamela Gasse, et al. J Clin Invest. 2007 Dec 3;117(12):3786-3799. PMC2066195, F10

(i) BLM induces pulmonary cell injury. (ii) Danger/stress signals generated by dying cells are sensed by the inflammasome rather than TLRs in antigen-presenting cells (alveolar macrophages, dendritic cells, and/or epithelial cells). (iii) Danger signals induce membrane signals, leading probably to the activation of a NALP protein and to the recruitment and activation of the adaptor ASC and caspase-1, known to interact via PYR-PYR and CARD-CARD homotypic interactions. (iv) Inflammasome activation results in the processing and maturation of pro-IL-1β into its biologically active form IL-1, and to IL-1β secretion. The production of pro-IL-1β seems independent of TLRs and could be attributed to sensing by other NACHT-LRRs. (v) IL-1β then activates the IL-1R1 complex in tissue-resident cells (probably pulmonary epithelial cells), leading to the recruitment of MyD88 via TIR-TIR homotypic interactions. Triggering of the IL-1R1/MyD88 pathway results in the activation of transcription factors such as NF-κB, which will turn on the transcription of neutrophil-attracting chemokines such as KC, lymphocyte-attracting chemokines such as TARC, and the transcription of inflammatory cytokines such as IL-6, resulting in lung inflammation (vi). IL-1R1/MyD88-dependent IL-1β production by tissue-resident cells may contribute to an autocrine/paracrine amplification loop. IL-1R1 blockade with IL-1Ra (anakinra) attenuates lung inflammation induced by BLM. IL-1β will also activate the IL-1R1/MyD88 pathway in fibroblasts, leading to metalloproteinase/TIMP-1 imbalance in favor of TIMP-1 and to fibroblast proliferation, resulting in collagen deposition and pulmonary fibrosis (vii).

Candidate Homo sapiens genes, from OCR of the figure and alias matching: CASP1, TLR2, TLR4, MYD88, IL1R1, IL1B
